Organism: Escherichia coli K-12 MG1655

Pathways:
Glycerophospholipid metabolism (ec00564)

Reactions:
Ethanolamine <=> Acetaldehyde + Ammonia (R00749; PMID 22102590)

Metabolites:
Acetaldehyde; Ammonia; Ethanolamine

Protein: reactivating factor for ethanolamine ammonia lyase (eutA, b2451, UniProt P76551)